Causal activity model. Organism: Mus musculus.

1. activity of Kctd9 [mutant phenotype: PMID 31024568]
   is causally upstream of or within step 2 (gene expression) [mutant phenotype: PMID 31024568]

2. gene expression
   occurs in: natural killer cell [PMID 31024568]

3. activity of Kctd9 [mutant phenotype: PMID 31024568]
   is causally upstream of or within natural killer cell differentiation [mutant phenotype: PMID 31024568]

4. activity of Kctd9 [mutant phenotype: PMID 31024568]
   is causally upstream of or within NK T cell lineage commitment [mutant phenotype: PMID 31024568]

5. activity of Kctd9 [mutant phenotype: PMID 31024568]
   is causally upstream of or within step 6 (cell maturation) [mutant phenotype: PMID 31024568]

6. cell maturation
   occurs in: natural killer cell [PMID 31024568]

7. activity of Kctd9 [mutant phenotype: PMID 31024568]
   is causally upstream of or within natural killer cell proliferation [mutant phenotype: PMID 31024568]

8. activity of Kctd9 [mutant phenotype: PMID 31024568]
   is causally upstream of or within step 9 (type II interferon production) [mutant phenotype: PMID 31024568]

9. type II interferon production
   occurs in: natural killer cell [PMID 31024568]

10. activity of Kctd9 [mutant phenotype: PMID 31024568]
   is causally upstream of or within natural killer cell degranulation [mutant phenotype: PMID 31024568]

11. activity of Kctd9 [mutant phenotype: PMID 31024568]
   is causally upstream of or within step 12 (granzyme B production) [mutant phenotype: PMID 31024568]

12. granzyme B production
   occurs in: natural killer cell [PMID 31024568]

13. activity of Kctd9 [mutant phenotype: PMID 31024568]
   is causally upstream of or within step 14 (response to tumor cell) [mutant phenotype: PMID 31024568]

14. response to tumor cell
   occurs in: natural killer cell [PMID 31024568]

15. activity of Kctd9 [mutant phenotype: PMID 31024568]
   is causally upstream of or within step 16 (response to virus) [mutant phenotype: PMID 31024568]

16. response to virus
   occurs in: natural killer cell [PMID 31024568]

Gene products: Kctd9

Model: Kctd9 mouse PMID:31024568